Succinyl-CoA ligase [ADP-forming] subunit alpha, mitochondrial (LSC1, YOR142W, UniProt P53598); also called Succinyl-CoA synthetase subunit alpha, SCS-alpha

Organism: Saccharomyces cerevisiae S288C
EC: 6.2.1.5
Location: Mitochondrion
General function: Involved in catalytic activity
Specific function: ATP + succinate + CoA = ADP + phosphate + succinyl-CoA

Pathways:
Citric Acid Cycle 1434561204 (PW000970); TCA Cycle (PW002377); Citrate cycle (TCA cycle) (ec00020); Propanoate metabolism (ec00640)

Metabolites:
Coenzyme A; Adenosine triphosphate; Guanosine diphosphate; Succinic acid; Succinyl-CoA; GTP; itaconic acid; itaconyl-CoA; phosphate; ADP

Gene Ontology:
Function: catalytic activity; transferase activity; ligase activity; binding; transferase activity, transferring acyl groups; transferase activity, transferring acyl groups, acyl groups converted into alkyl on transfer; ligase activity, forming carbon-sulfur bonds; CoA-ligase activity; succinate-CoA ligase activity; succinate-CoA ligase (ADP-forming) activity; ATP citrate synthase activity
Process: metabolic process

References:
PMID 9200815, PMID 9169874, PMID 9874242, PMID 14562095, PMID 14562106, PMID 12872131, PMID 14576278, PMID 17761666, PMID 18407956